NDUFA5 (Homo sapiens): relations recorded in Comparative Toxicogenomics Database
This database curates links between chemicals and genes. Its gene-to-gene pairs are inferred by rule, often only because both genes are linked to the same chemical, so the cited papers may not show a direct effect.

NDUFA5 has its expression controlled by PON1 [PMID 21673326].
NDUFA5 is affected by 4-hydroxyphenyl retinamide [PMID 16570282]; Aflatoxin B2 alpha [PMID 30157460]; Bisphenol B [PMID 34186270]; CGP 52608 [PMID 28238834]; Nicotine [PMID 16949557]; aristolochic acid A [PMID 33212167]; biochanin A [PMID 12111696]; bisphenol A [PMID 37567409]; copper(II) sulfate [PMID 19549813]; cyclosporin A [PMID 20106945, 25562108]; dicrotophos [PMID 28302478]; doxorubicin [PMID 29385562, 29803840]; hydralazine [PMID 17183730]; ivermectin [PMID 32959892]; lipopolysaccharide [PMID 31059760]; paracetamol [PMID 22230336, 29067470, 31059760]; perfluorooctane-1-sulfonic acid [PMID 20936131, 25812627, 27153767]; perfluorooctanoic acid [PMID 25812627]; piroxicam [PMID 21858171]; thimerosal [PMID 27188386]; valproic acid [PMID 17183730, 29154799].
NDUFA5 is in a complex with RORA.